Text mining of the figure suggests these Homo sapiens genes: TNF, MLKL, XKR8, RIPK1, RIPK3, BCL2, BAX
Text mining of the figure suggests these Mus musculus genes: Tnf, Mlkl, Xkr8, Ripk1, Ripk3, Bcl2, Bax

Caption: Different pathways of platelet demise. Necrosis: This pathway is orchestrated by Ca2+ influx, which triggers calpain activation, ROS generation as well as TMEM activation versus flippase inhibition, which leads to phosphatidylserine (PS) externalization and microvesiculation from the platelet membrane. Exaggerated cytoplasmic ROS accompanied by calcium influx synergistically triggers the formation of the mitochondrial permeability transition pore (MPTP), leading to the decline of mitochondrial membrane potential (Δψm) and ultimate depletion of ATP. Subsequently, elevated ROS can induce ADAMs activation, triggering the shedding of adhesion receptors where ROS generation also interferes with cellular membrane integrity. Apoptosis: BH3‐mimetics or BH3‐only mimetics block the prosurvival BCL‐2 family members such as BCL‐2 and BCL‐xL, resulting in the BAX and BAK oligomerization and MOMP formation on the outer membrane of mitochondria. The MOMP allows the release of cytochrome c, which then binds to APAF. Subsequently, caspase 9 joins the cytochrome c‐APAF complex, forming the apoptosome. The apoptosome, in turn, activates caspase 3, which once activated continues the apoptotic process while inhibiting flippase and promoting TMEM16F/Xkr8 activation, leading to externalization of PS. Necroptosis: The interaction between TNF and TNFR can trigger necroptosis by activating RIPK1 and RIPK3. Following the activation of RIPK1 and RIPK3, MLKL undergoes oligomerization and translocates to the cell membrane. This translocation leads to the cell membrane rupture and disruption of ion balance. ADAM, A disintegrin and metalloproteinase; APAF, Apoptotic protease activating factor; MLKL, Mixed Lineage Kinase Domain‐Like Pseudokinase; MOMP, Mitochondrial outer membrane permeabilization; MPTP, Mitochondrial permeability transition pore; RIPK3, Receptor‐interacting serine/threonine‐protein kinase 3; ROS, Reactive oxygen species; TMEM16F, Transmembrane protein 16 F; TNF, Tumor necrosis factor; TNFR, Tumor necrosis factor receptor; Xkr8, XK‐related protein 8
Paper: A Critical Review on BH3 Mimetic Drugs and the Treatment of Cancer‐Associated Thrombosis (CAT): A Proposed Design for a Drug Delivery System Capable of Simultaneously Targeting Tumor Cells and Activated Platelets. Mehran Ghasemzadeh, et al. Cancer Med. 2025 Sep;14(18). PMC12447360, F1
Pathway figure: Different pathways of platelet demise
